cis-geranyl-CoA degradation (MetaCyc pathway; reactions matched in BKMS-react)

- geranoyl-CoA carboxylase (EC 6.4.1.5): ATP + geranoyl-CoA + HCO3- + H+ = ADP + phosphate + 3-(4-methylpent-3-en-1-yl)pent-2-enedioyl-CoA
   note: natural substrates
   ids: KEGG R03494; MetaCyc GERANOYL-COA-CARBOXYLASE-RXN; BRENDA BR157
- 3-Hydroxy-3-isohexenylglutaryl-CoA lyase (EC 4.1.3.26); hydroxymethylglutaryl-CoA lyase (EC 4.1.3.4) [Homo sapiens HMGCLL1, HMGCL; Mus musculus Hmgcll1, Hmgcl; Arabidopsis thaliana HMGCL; Bacillus subtilis subsp. subtilis str. 168 yngG]: 3-hydroxy-3-(4-methylpent-3-en-1-yl)glutaryl-CoA = 7-methyl-3-oxooct-6-enoyl-CoA + acetate
   note: natural substrates
   ids: KEGG R08090; MetaCyc 4.1.3.26-RXN; BRENDA BR387
- Isohexenylglutaconyl-CoA hydratase (EC 4.2.1.57): 3-Hydroxy-3-(4-methylpent-3-en-1-yl)glutaryl-CoA = 3-(4-methylpent-3-en-1-yl)pent-2-enedioyl-CoA + H2O
   note: natural substrates
   ids: KEGG R03493; MetaCyc ISOHEXENYLGLUTACONYL-COA-HYDRATASE-RXN; BRENDA BR435
-  (EC 2.3.1); acetyl-CoA C-acyltransferase (EC 2.3.1.16) [Homo sapiens HADHB, SCP2, ACAA1, ACAA2; Mus musculus Hadhb, Scp2, Acaa1a, Acaa1b, Acaa2; Saccharomyces cerevisiae S288C POT1; Escherichia coli K-12 fadA, fadI; Arabidopsis thaliana KAT1, PED1, KAT5; Bacillus subtilis subsp. subtilis str. 168 fadA]: 7-methyl-3-oxo-6-octenoyl-CoA + CoA = 5-methylhex-4-enoyl-CoA + acetyl-CoA
   note: natural substrates
   ids: KEGG R08091; MetaCyc RXN-11917; BRENDA BS417874
-  (EC 1.3.99): 5-methylhex-4-enoyl-CoA + oxidized electron carrier = (2E)-5-methylhexa-2,4-dienoyl-CoA + reduced two electron carrier
   note: natural substrates, generic
   ids: MetaCyc RXN-11918
-  (EC 1.1.1): 3-hydroxy-5-methylhex-4-enoyl-CoA + oxidized electron carrier = 5-methyl-3-oxo-4-hexenoyl-CoA + reduced two electron carrier
   note: natural substrates, generic
   ids: MetaCyc RXN-11920
- acetate-CoA ligase (EC 6.2.1.1) [Homo sapiens ACSS1, ACSS2, ACSS3, DIP2A; Mus musculus Acss1, Acss2, Acss3, Dip2a; Saccharomyces cerevisiae S288C ACS1, ACS2; Escherichia coli K-12 acs; Arabidopsis thaliana ACS, AAE7; Bacillus subtilis subsp. subtilis str. 168 acsA]; propionate-CoA ligase (EC 6.2.1.17) [Homo sapiens ACSS1, ACSS2, ACSM3, ACSS3; Mus musculus Acss1, Acss2, Acsm3, Acss3; Escherichia coli K-12 prpE]; 3-hydroxypropionyl-CoA synthase (EC 6.2.1.36): ATP + acetate + CoA = AMP + diphosphate + acetyl-CoA
   note: two-step reaction (see R00316+R00236); natural substrates
   ids: KEGG R00235; MetaCyc ACETATE--COA-LIGASE-RXN; SABIO-RK 179; BRENDA BR60
-  (EC 4.2.1); enoyl-CoA hydratase (EC 4.2.1.17) [Homo sapiens HADHA, ECHS1, EHHADH; Mus musculus Hadha, Echs1, Ehhadh; Escherichia coli K-12 fadB, fadJ, paaF; Arabidopsis thaliana AIM1, ECHIA, At4g16800, MFP2; Bacillus subtilis subsp. subtilis str. 168 fadB]: (2E)-5-methylhexa-2,4-dienoyl-CoA + H2O = 3-hydroxy-5-methylhex-4-enoyl-CoA
   note: natural substrates
   ids: KEGG R08093; MetaCyc RXN-11919; BRENDA BS417818
-  (EC 2.3.1); acetyl-CoA C-acyltransferase (EC 2.3.1.16) [Homo sapiens HADHB, SCP2, ACAA1, ACAA2; Mus musculus Hadhb, Scp2, Acaa1a, Acaa1b, Acaa2; Saccharomyces cerevisiae S288C POT1; Escherichia coli K-12 fadA, fadI; Arabidopsis thaliana KAT1, PED1, KAT5; Bacillus subtilis subsp. subtilis str. 168 fadA]: 5-methyl-3-oxo-4-hexenoyl-CoA + CoA = 3-methylcrotonyl-CoA + acetyl-CoA
   note: natural substrates
   ids: KEGG R08095; MetaCyc RXN-11921; BRENDA BS417867
Gene names in square brackets are Swiss-Prot proteins with that EC number.